CellML model: Mechanism of Protection of Peroxidase Activity by Oscillatory Dynamics

Publication: PMID 12823550

This is the original unchecked version of the model imported from the previous CellML model repository, 24-Jan-2006.
In spite of their wide spread occurance, the functions of metabolic oscillations in cells are not well understood. They may be a side-effect of the nonlinear properties of metabolic enzymes, or they may actually serve an important fuction in their own right. Over the years several potential roles for metabolic oscillations have been suggested, such increasing the thermodynamic efficiency of metabolism, encoding transmembrane signalling, acting as a biological clock, and protecting proteins against substances such as reactive oxygen species, or radicals, that are synthesised as a by product of cell metabolism or signalling.
The peroxidase-oxidase reaction is one such reaction which is known to have reactive oxygen species as intermediates. These intermediates are able to inactivate many types of biomolecules, including the peroxidase enzyme itself. Oscillatory dynamics seem to protect the enzyme from this inactivation, may be because the average concentration of the oscillating reactive oxygen species is lower than its steady state concentration.
In the Olsen et al. 2003 publication described here, the authors study the peroxidase-oxidase reaction with either 4-hydroxybenzoic acid or melatonin as cofactors. In both cases, the oscillatory dynamics of the reactive oxygen species had a protective effect. They then went onto to simulate these experimental results with a mathematical model (see the figure below). The simulation results support the hypothesis that enzyme protection is due to the lower average concentration of the reactive oxygen species during oscillations. In addition, increasing the cofactor concentrations further decreased the avaerage concentration of the radicals.
The complete original paper reference is cited below:
Mechanism of protection of peroxidase activity by oscillatory dynamics, Lars F. Olsen, Marcus J. B. Hauser and Ursula Kummer, 2003, European Journal of Biochemistry , 270, 2796-2804. (Full text (HTML) and PDF versions of the article are available on the European Journal of Biochemistry website.) PubMed ID: 12823550

Component O2
  values: O2 = 5.33 micromolar
  d(O2)/dtime = v1 + v5 + v7 + v11
Component O2_radical
  d(O2_radical)/dtime = v6 + v5 + v7
Component O2_liquid
  d(O2_liquid)/dtime = v13 + v13_
Component O2_gas
  d(O2_gas)/dtime = v13 + v13_
Component NADH
  values: NADH = 0.95 micromolar
  d(NADH)/dtime = v1 + v12 + v14
Component NAD
  values: NAD = 558 micromolar
  d(NAD)/dtime = v1 + v5 + v8 + v10
Component NAD_radical
  values: NAD_radical = 0.0005 micromolar
  d(NAD_radical)/dtime = v9 + v5 + v8 + v10 + v14
Component NAD2
  values: NAD2 = 0.12 micromolar
  d(NAD2)/dtime = v9
Component H2O2
  values: H2O2 = 0.013 micromolar
  d(H2O2)/dtime = v1 + v2 + v7
Component H
  d(H)/dtime = v1 + v7
Component Per3
  values: Per3 = 0.059 micromolar
  d(Per3)/dtime = v2 + v4 + v6 + v10
Component Per2
  values: Per2 = 0.0001 micromolar
  d(Per2)/dtime = v11 + v10
Component coI
  values: coI = 0.00089 micromolar
  d(coI)/dtime = v2 + v3 + v8
Component coII
  values: coII = 0.026 micromolar
  d(coII)/dtime = v3 + v4
Component coIII
  values: coIII = 1.31 micromolar
  d(coIII)/dtime = v6 + v8 + v11
Component Ar_radical
  values: Ar_radical = 0.12 micromolar
  d(Ar_radical)/dtime = v3 + v4 + v14
Component ArH
  values: ArH = 299.88 micromolar
  d(ArH)/dtime = v3 + v4 + v14
Component v1
  values: k1 = 3 second order rate constant
  v1 = k1 * NADH * O2
Component v2
  values: k2 = 1.8e+07 second order rate constant
  v2 = k2 * H2O2 * Per3
Component v3
  values: k3 = 150000 second order rate constant
  v3 = k3 * coI * ArH
Component v4
  values: k4 = 5200 second order rate constant
  v4 = k4 * coII * ArH
Component v5
  values: k5 = 2e+07 second order rate constant
  v5 = k5 * NAD_radical * O2
Component v6
  values: k6 = 1.7e+07 second order rate constant
  v6 = k6 * O2_radical * Per3
Component v7
  values: k7 = 2e+07 second order rate constant
  v7 = k7 * O2_radical^2
Component v8
  values: k8 = 4e+07 second order rate constant
  v8 = k8 * coIII * NAD_radical
Component v9
  values: k9 = 6e+07 second order rate constant
  v9 = k9 * NAD_radical^2
Component v10
  values: k10 = 1.8e+06 second order rate constant
  v10 = k10 * Per3 * NAD_radical
Component v11
  values: k11 = 100000 second order rate constant
  v11 = k11 * Per2 * O2
Component v12
  v12 = k12
Component v13
  values: O2eq = 1.2e-05 molar, k13 = 0.006 first order rate constant
  v13 = k13 * O2eq
Component v13_
  values: k13_ = 0.006 first order rate constant
  v13_ = k13_ * O2
Component v14
  values: k14 = 700000 second order rate constant
  v14 = k14 * Ar_radical * NADH